Caption: A summary of different genetic components (circled in red) identified in the current study projected onto an Alzheimer’s disease functional interaction pathway (modified from Sleegers K et al., TIGS 2009)
Paper: A large scale multivariate parallel ICA method reveals novel imaging-genetic relationships for Alzheimer’s Disease in the ADNI cohort. Shashwath A Meda, et al. Neuroimage. 2012 Apr 15;60(3):1608-1621. PMC3312985, Figure 5
Pathway figure: A summary of different genetic components (circled in red) identified in the current study projected onto an Alzheimer’s disease functional interaction pathway (modified from Sleegers K et al., TIGS 2009)
